Glycoprotein 6-(D-glucose-1-phospho)-D-mannose (cpd02831) in ModelSEED biochemistry

formula C12H21O14PR, charge -1, mass 1144.0; SMILES *O[C@H]1O[C@H](COP(=O)([O-])O[C@H]2O[C@H](CO)[C@@H](O)[C@H](O)[C@H]2O)[C@@H](O)[C@H](O)[C@@H]1O

Synonyms: 6-(D-Glucose-1-phospho)-D-mannosylglycoprotein; 6-(D-glucose-1-phospho)-D-mannosylglycoprotein; 6-(alpha-D-glucose-1-phospho)-alpha-D-mannosyl derivative; CPD-8559; a 6-(D-glucose-1-phospho)-D-mannosyl-[protein]; a [glycoprotein]-6-(D-glucose-1-phospho)-D-mannose

KEGG C04645; MetaCyc CPD-8559; ChEBI 138011

Formed in:
- UDP-glucose + Glycoprotein D-mannose <=> H+ + UMP + Glycoprotein 6-(D-glucose-1-phospho)-D-mannose (rxn02918, EC 2.7.8.19)
- Glycoprotein D-mannose + UDP-GLUCOSE <=> H+ + UMP + Glycoprotein 6-(D-glucose-1-phospho)-D-mannose (rxn17721, EC 2.7.8.19)
- UDP-glucose + b-D-mannosyl-R <=> H+ + UMP + Glycoprotein 6-(D-glucose-1-phospho)-D-mannose (rxn42135, EC 2.7.8.19)
Consumed in:
- H2O + Glycoprotein 6-(D-glucose-1-phospho)-D-mannose <=> H+ + Glucose-1-phosphate + Glycoprotein D-mannose (rxn02919, EC 3.1.4.51)
- H2O + Glycoprotein 6-(D-glucose-1-phospho)-D-mannose <=> H+ + Glucose-1-phosphate + b-D-mannosyl-R (rxn47135, EC 3.1.4.51)